gpgP (Glucosyl-3-phosphoglycerate phosphatase, P9WIC7), Mycobacterium tuberculosis H37Rv
============================================================

Lipid metabolism enzyme curated in SwissLipids (SLP:000001399). Curated reactions: 4.

- H2O + 2-O-(alpha-D-glucopyranosyl)-3-O-phospho-D-glycerate => phosphate + 2-O-(alpha-D-glucopyranosyl)-D-glycerate [RHEA:31344]
- 2-(alpha-D-mannosyl)-3-phosphoglycerate + H2O => 2-(alpha-D-mannosyl)-D-glycerate + phosphate [RHEA:19310]
- 2-O-[alpha-D-mannopyranosyl-(1->2)-alpha-D-glucopyranosyl]-3-O-phospho-D-glycerate + H2O => 2-O-[alpha-D-mannopyranosyl-(1->2)-alpha-D-glucopyranosyl]-3-D-glycerate + phosphate [RHEA:47697]
- 2-phospho-D-glycerate <= 3-phospho-D-glycerate [RHEA:15903]